# ICAM
Organism: Homo sapiens
Source: CellChatDB complex, pathway

Members (6):
- CD209, ICAM1, ICAM2, ICAM5, ITGAL, SPN